Subunit: SUFU
Organism: Homo sapiens

Complexes listed under this subunit:
- KIF7, SUFU [KEGG-MEDICUS]
- GLIS3-SUFU complex: GLIS3, SUFU [CORUM; PMID 21543335]
- GLI2-SUFU complex: GLI2, SUFU [ComplexPortal; PMID 14755292]
- SUFU x4 [PDB; PDB:4bl8, PDB:1m1l, PDB:4bla, PDB:4bl9, PDB:4kmh]
- GLI3-SUFU complex: GLI3 x4, SUFU x4 [ComplexPortal, PDB; PMID 14755292; PDB:4bld]
- GLI1-SUFU complex: GLI1 x4, SUFU x4 [ComplexPortal, PDB; PMID 14755292; PDB:4blb, PDB:4KMD, PDB:4kmd]